MNXR172581: reaction in the MetaNetX namespace

Reaction: Growth hormone + Growth hormone binding protein = Receptor-ligand complex
Not balanced or not checked.
Compounds:
- Growth hormone (MNXM1100012; sabiorkM:30611)
- Growth hormone binding protein (MNXM1100013; sabiorkM:30612)
- Receptor-ligand complex (MNXM162321; sabiorkM:29033)

The same reaction in each source database:
- SABIO-RK 14753: Growth hormone + Growth hormone binding protein = Receptor-ligand complex
